Regulation of Wnt/Beta-catenin Signaling within and from Osteocytes
Regulation of Wnt/β-catenin Signaling within and from Osteocytes. Travis A. Burgers, et al. Bone. ;54(2):244-249. PMC3652284, Figure 1

Wnt ligands bind to a receptor complex that includes a member of the Frizzled family and either Lrp5 or Lrp6 (right). In the absence of a Wnt signal (left), a “destruction” complex that includes Axin, APC, and GSK3 facilitates GSK3-mediated phosphorylation of β-catenin, targeting it for ubiquitin-dependent proteolytic degradation. In the presence of a Wnt signal, the cytoplasmic domain of Lrp5/6 is phosphorylated, which serves as a binding site for Axin, recruiting the destruction complex to the membrane and inhibiting its activity. This results in increased cytoplasmic levels of B-catenin, which can enter the nucleus and interact with members of the LEF/TCF family of DNA binding proteins to activate target gene promoters. Recently, regulation of the stability of the transcriptional transactivator, TAZ, has also been linked to B-catenin degradation, allowing GSK3-mediated phosphorylation of B-catenin to also regulate the targets of TAZ transactivation. A complex regulatory network has evolved to inhibit Wnt signaling at the level of the plasma membrane. For example, SOST and Dkk1 both bind to Lrp5/6 to inhibit the ability of Wnt to bind and activate signaling through its receptor complex.

Text mining of the figure suggests these Homo sapiens genes: SFRP1, SOST, LRP5, LRP6, APC
